OR5H14 (olfactory receptor, family 5, subfamily H, member 14)
Signalling relations curated in SPIKE. Organism: Homo sapiens.

Member of: Olfactory receptors-F5 (family)